Pathway: chlorophyll biosynthesis
Organism: Chloroherpeton thalassium (strain ATCC 35110 / GB-78)

Class: Porphyrin-containing compound metabolism

Member: Glutamyl-tRNA reductase, gene hemA (Ctha_2289), UniProt B3QWI0, EC 1.2.1.70
  (S)-4-amino-5-oxopentanoate + tRNA(Glu) + NADP(+) = L-glutamyl-tRNA(Glu) + NADPH + H(+) [RHEA:12344]
  Evidence for the pathway: by sequence model
Member: Porphobilinogen deaminase, gene hemC (Ctha_2290), UniProt B3QWI1, EC 2.5.1.61
  4 porphobilinogen + H2O = hydroxymethylbilane + 4 NH4(+) [RHEA:13185]
  Cofactors: dipyrromethane
  Evidence for the pathway: by sequence model
Member: Glutamate-1-semialdehyde 2,1-aminomutase, gene hemL (Ctha_0025), UniProt B3QSA6, EC 5.4.3.8
  (S)-4-amino-5-oxopentanoate = 5-aminolevulinate [RHEA:14265]
  Cofactors: pyridoxal 5'-phosphate
  Location: Cytoplasm
  Evidence for the pathway: by sequence model
